Enzyme: cpxA
Organism: Escherichia coli
Source: iPTMnet
Note: the organism is that of the substrates

Substrates (phosphorylation sites) (1):
- cpxA (sensor histidine kinase CpxA): H248 (UniProt); PMID 24492262
